# Piebaldism
KEGG disease H00170
Category: Inherited metabolic disorder

Piebaldism is caused by mutations of kit proto-oncogene implicated in the differentiation and migration of melanoblasts. The disease is characterized by the congenital absence of melanocytes in affected areas of the skin and hair.

## Genes
(PBT) KIT (KIT proto-oncogene, receptor tyrosine kinase)

## Pathways
Melanogenesis (hsa04916)
MAPK signaling pathway (hsa04010)
Adherens junction (hsa04520)

## Classification
Human diseases in ICD-11 classification > 14 Diseases of the skin > Genetic and developmental disorders affecting the skin > EC23  Genetic disorders of skin pigmentation

## Cross-references
ICD-11: EC23.2Y
MeSH: D016116
OMIM: 172800

## References
Thomas I et al. Piebaldism: an update. Int J Dermatol 43:716-9 (2004) doi:10.1111/j.1365-4632.2004.02114.x
Giebel LB and Spritz RA. Mutation of the KIT (mast/stem cell growth factor receptor) protooncogene in human piebaldism. Proc Natl Acad Sci U S A 88:8696-9 (1991) PMID:1717985 [PBT]
